Organism: Bos taurus (Bovine)

Member: Dihydrolipoyllysine-residue succinyltransferase component of 2-oxoglutarate dehydrogenase complex, mitochondrial, gene DLST, UniProt P11179, EC 2.3.1.61
  N(6)-[(R)-S(8)-succinyldihydrolipoyl]-L-lysyl-[protein] + CoA => N(6)-[(R)-dihydrolipoyl]-L-lysyl-[protein] + succinyl-CoA [RHEA:15213]
  Cofactors: (R)-lipoate
  Location: Mitochondrion matrix. Nucleus
  Function: Dihydrolipoamide succinyltransferase (E2) component of the 2-oxoglutarate dehydrogenase complex (By similarity). The 2-oxoglutarate dehydrogenase complex catalyzes the overall conversion of 2-oxoglutarate to succinyl-CoA and CO(2) (By similarity). The 2-oxoglutarate dehydrogenase complex is mainly active in the mitochondrion. A fraction of the 2-oxoglutarate dehydrogenase complex also localizes in the nucleus and is required for lysine succinylation of histones: associates with KAT2A on chromatin and provides succinyl-CoA to histone succinyltransferase KAT2A (By similarity).
  Evidence for the pathway: by similarity
Member: Succinate dehydrogenase cytochrome b560 subunit, mitochondrial, gene SDHC, UniProt P35720
  Cofactors: heme b
  Location: Mitochondrion inner membrane; Multi-pass membrane protein
  Function: Membrane-anchoring subunit of succinate dehydrogenase (SDH) that is involved in complex II of the mitochondrial electron transport chain and is responsible for transferring electrons from succinate to ubiquinone (coenzyme Q) (By similarity). SDH also oxidizes malate to the non-canonical enol form of oxaloacetate, enol-oxaloacetate (PubMed:1864383, PubMed:2902878). Enol-oxaloacetate, which is a potent inhibitor of the succinate dehydrogenase activity, is further isomerized into keto-oxaloacetate (PubMed:2902878).
  Evidence for the pathway: by similarity
Member: Succinate dehydrogenase [ubiquinone] cytochrome b small subunit, mitochondrial, gene SDHD, UniProt Q95123
  Location: Mitochondrion inner membrane; Multi-pass membrane protein
  Function: Membrane-anchoring subunit of succinate dehydrogenase (SDH) that is involved in complex II of the mitochondrial electron transport chain and is responsible for transferring electrons from succinate to ubiquinone (coenzyme Q) (By similarity). SDH also oxidizes malate to the non-canonical enol form of oxaloacetate, enol-oxaloacetate (PubMed:1864383, PubMed:2902878). Enol-oxaloacetate, which is a potent inhibitor of the succinate dehydrogenase activity, is further isomerized into keto-oxaloacetate (PubMed:2902878).
  Evidence for the pathway: by similarity

Sub-pathway: isocitrate from oxaloacetate
Step 1 of 2: Citrate synthase, mitochondrial, gene CS, UniProt Q29RK1, EC 2.3.3.1
  oxaloacetate + acetyl-CoA + H2O = citrate + CoA + H(+) [RHEA:16845]
  Location: Mitochondrion matrix
  Function: Key enzyme of the Krebs tricarboxylic acid cycle which catalyzes the synthesis of citrate from acetyl coenzyme A and oxaloacetate.
Step 2 of 2: Aconitate hydratase, mitochondrial, gene ACO2, UniProt P20004, EC 4.2.1.3
  citrate = D-threo-isocitrate [RHEA:10336] PMID:1334546
  citrate => cis-aconitate + H2O [RHEA:10228] PMID:1334546
  cis-aconitate + H2O => D-threo-isocitrate [RHEA:22144] PMID:1334546
  Cofactors: [4Fe-4S] cluster
  Location: Mitochondrion matrix
  Function: Mitochondrial aconitate hydratase that converts citrate to isocitrate via cis-aconitate in the tricarboxylic (TCA) cycle (PubMed:1334546). Mainly required to clear excess citrate; citrate accumulation activating the integrated stress response (ISR) and impairing cell fitness (By similarity).
  Evidence for the pathway: by similarity

Sub-pathway: succinate from succinyl-CoA (ligase route)
Step 1 of 1: Succinate--CoA ligase [ADP-forming] subunit beta, mitochondrial, gene SUCLA2, UniProt Q148D5, EC 6.2.1.5, 6.2.1.-, 6.2.1.9
  succinate + ATP + CoA = succinyl-CoA + ADP + phosphate [RHEA:17661]
  (S)-malate + ATP + CoA = (S)-malyl-CoA + ADP + phosphate [RHEA:26193]
  Cofactors: Mg(2+)
  Location: Mitochondrion
  Evidence for the pathway: by sequence model
Step 1 of 1: Succinate--CoA ligase [ADP/GDP-forming] subunit alpha, mitochondrial, gene SUCLG1, UniProt Q58DR8, EC 6.2.1.4, 6.2.1.5, 6.2.1.-, 6.2.1.9
  succinate + ATP + CoA = succinyl-CoA + ADP + phosphate [RHEA:17661]
  GTP + succinate + CoA = succinyl-CoA + GDP + phosphate [RHEA:22120]
  (S)-malate + ATP + CoA = (S)-malyl-CoA + ADP + phosphate [RHEA:26193]
  Location: Mitochondrion
  Evidence for the pathway: by sequence model
Step 1 of 1: Succinate--CoA ligase [GDP-forming] subunit beta, mitochondrial, gene SUCLG2, UniProt Q3MHX5, EC 6.2.1.4, 6.2.1.-
  GTP + succinate + CoA = succinyl-CoA + GDP + phosphate [RHEA:22120]
  Cofactors: Mg(2+)
  Location: Mitochondrion
  Evidence for the pathway: by sequence model

Sub-pathway: fumarate from succinate (eukaryal route)
Step 1 of 1: Succinate dehydrogenase [ubiquinone] flavoprotein subunit, mitochondrial, gene SDHA, UniProt P31039, EC 1.3.5.1, 1.1.5.-
  a ubiquinone + succinate = a ubiquinol + fumarate [RHEA:13713] PMID:2902878, PMID:8417779
  (R)-malate + a quinone => enol-oxaloacetate + a quinol [RHEA:79827] PMID:1864383, PMID:2902878
  (S)-malate + a quinone => enol-oxaloacetate + a quinol [RHEA:79831] PMID:1864383, PMID:2902878
  Cofactors: FAD
  Regulation: Enol-oxaloacetate inhibits the succinate dehydrogenase activity.
  Location: Mitochondrion inner membrane; Peripheral membrane protein; Matrix side
  Function: Flavoprotein (FP) subunit of succinate dehydrogenase (SDH) that is involved in complex II of the mitochondrial electron transport chain and is responsible for transferring electrons from succinate to ubiquinone (coenzyme Q) (PubMed:2902878, PubMed:8417779). SDH also oxidizes malate to the non-canonical enol form of oxaloacetate, enol-oxaloacetate (PubMed:1864383, PubMed:2902878). Enol-oxaloacetate, which is a potent inhibitor of the succinate dehydrogenase activity, is further isomerized into keto-oxaloacetate (PubMed:2902878). Can act as a tumor suppressor (By similarity).
  Evidence for the pathway: curator inference (PMID:8417779)
Step 1 of 1: Succinate dehydrogenase [ubiquinone] iron-sulfur subunit, mitochondrial, gene SDHB, UniProt Q3T189, EC 1.3.5.1, 1.1.5.-
  a quinone + succinate = fumarate + a quinol [RHEA:40523] PMID:2902878
  (R)-malate + a quinone => enol-oxaloacetate + a quinol [RHEA:79827] PMID:1864383, PMID:2902878
  (S)-malate + a quinone => enol-oxaloacetate + a quinol [RHEA:79831] PMID:1864383, PMID:2902878
  Cofactors: [2Fe-2S] cluster, [3Fe-4S] cluster, [4Fe-4S] cluster
  Regulation: Enol-oxaloacetate inhibits the succinate dehydrogenase activity.
  Location: Mitochondrion inner membrane; Peripheral membrane protein; Matrix side
  Function: Iron-sulfur protein (IP) subunit of the succinate dehydrogenase complex (mitochondrial respiratory chain complex II), responsible for transferring electrons from succinate to ubiquinone (coenzyme Q) (PubMed:2902878). SDH also oxidizes malate to the non-canonical enol form of oxaloacetate, enol-oxaloacetate (PubMed:1864383, PubMed:2902878). Enol-oxaloacetate, which is a potent inhibitor of the succinate dehydrogenase activity, is further isomerized into keto-oxaloacetate (PubMed:2902878).

Pathway: tricarboxylic acid cycle (carbohydrate metabolism) in Bos taurus (Bovine).
